Relations of Homo sapiens PEG13 in Comparative Toxicogenomics Database, through Pathway Commons

PEG13 is affected by acrolein [PMID 32699268, 32845096]; alpha-pinene [PMID 32699268]; ozone [PMID 32699268, 32845096]; volatile organic compound [PMID 32699268].